MTND5P15 (Homo sapiens): relations recorded in Comparative Toxicogenomics Database

MTND5P15 is affected by aristolochic acid A [PMID 33212167].